# SP1
Type: protein
Organism: Homo sapiens
Identifier: P08047
Protein name: Transcription factor Sp1

Curated causal relations that act on it:
- DDX3X (ATP-dependent RNA helicase DDX3X) up-regulates the activity of SP1 by binding.
  Evidence (PMID 33627125; Homo sapiens): DDX3X enhances transcription by interacting with transcription factors to promote their binding to the promoter of the target gene. The best characterized mechanism is its cooperation with the transcription factor SP1. The downstream genes of DDX3X-SP1-mediated transactivation include P21, KRAS, and MDM2
- EEF1A1 (Elongation factor 1-alpha 1) up-regulates the activity of SP1 by binding.
  Evidence (PMID 37973952; Homo sapiens, hepatoma cell): Subsequently, the elevated expression of eEF1A1 resulted in its binding to SP1, which in turn drove the binding of SP1 to its target HGF gene promoter to increase its transcription
- NFYA (Nuclear transcription factor Y subunit alpha) up-regulates the activity of SP1 by binding.
  Evidence (PMID 12427542; Homo sapiens): Our results further confirm the important transactivating role for NF-Y for the CBS-1b promoter, via its synergism with Sp1. While differential phosphorylation of Sp1 likely contributes to binding to multiple GC-/GT-boxes in the CBS-1b and promoter activation [16], NF-Y is clearly necessary for a maximal activation response.
- NfKb-p65/p50 (complex: NFKB1, RELA) up-regulates SP1 by binding.
  Evidence (PMID 10671503; Homo sapiens): Rela (p65) nf-kappab subunit interacts with the zinc finger dna-binding domain of sp1.
- PML-RARalpha (fusion protein) up-regulates the activity of SP1 by binding.
  Evidence (PMID 18025157; Homo sapiens, U-937 cell): We show that the ID1 and ID2 promoters are activated by PML-RARalpha but, unexpectedly, not by wild-type RARalpha/RXR. Our data support a model in which the PML-RARalpha fusion protein regulates a novel class of target genes by interaction with the Sp1 and NF-Y transcription factors, without directly binding to the DNA, defining a gain-of-function for the oncoprotein.
  Evidence (PMID 18025157; in vitro): We show that PML-RARα physically interacts with Sp1 in the absence of DNA. In this report, we show that PML-RARα interacts with Sp1 and may interfere with the expression of genes that are not normally regulated by retinoic acid receptors.
- RELA (Transcription factor p65) up-regulates SP1 by binding; acting in NfKb-p65/p50.
  Evidence (PMID 10671503; Homo sapiens): Rela (p65) nf-kappab subunit interacts with the zinc finger dna-binding domain of sp1.
- SMAD2/SMAD4 (complex: SMAD4, SMAD2) up-regulates the activity of SP1 by binding.
  Evidence (PMID 11013220; Homo sapiens, HaCaT cell): TGF-β induces the formation and nuclear translocation of a trimeric Smad complex, which in this case is likely to consist of one monomer each of Smad2, Smad3 and Smad4. Smad2 and Smad4 associate directly with Sp1 and co-activate the transcriptional activity of Sp1.
- TFAP4 (Transcription factor AP-4) up-regulates the activity of SP1 by binding.
  Evidence (PMID 19505873; Homo sapiens, HCT-116 cell): We also observed moderately increased recruitment of CTCF, HDAC1, and SP1 by the full-length AP-4 onto the WT DNA beads.
- PPP2CA (Serine/threonine-protein phosphatase 2A catalytic subunit alpha isoform) up-regulates the activity of SP1 by dephosphorylation at Ser59 (GGQESQPsPLALLAA).
  Evidence (PMID 24382322; Homo sapiens): These results indicate that the signals from TCDD or OP caused PP2A-mediated dephosphorylation of Sp1 at Ser-59 and induced CYP1A1 transcription
- CDK1 (Cyclin-dependent kinase 1) up-regulates SP1 by phosphorylation at Thr739 (SEGSGTAtPSALITT); acting in CyclinB/CDK1.
  Evidence (PMID 20150555; Homo sapiens, muscle, smooth muscle): Moreover, we showed that sp1 is a novel mitotic substrate of cdk1/cyclin b1 and is phosphorylated by it at thr 739 before the onset of mitosis.
- CDK2 (Cyclin-dependent kinase 2) up-regulates the activity of SP1 by phosphorylation at Ser59 (GGQESQPsPLALLAA).
  Evidence (PMID 11598016; Mus musculus, NIH-3T3 cell): Mutation of Sp1 Ser59 abrogates the cyclin A–CDK augmentation of Sp1-dependent transcriptional transactivation
- CyclinA2/CDK2 (complex: CCNA2, CDK2) up-regulates the activity of SP1 by phosphorylation at Ser59 (GGQESQPsPLALLAA).
  Evidence (PMID 11598016; Mus musculus, NIH-3T3 cell): Mutation of Sp1 Ser59 abrogates the cyclin A–CDK augmentation of Sp1-dependent transcriptional transactivation
- CyclinB/CDK1 (complex: CDK1, CCNB1) up-regulates SP1 by phosphorylation at Thr739 (SEGSGTAtPSALITT).
  Evidence (PMID 20150555; Homo sapiens, muscle, smooth muscle): Moreover, we showed that sp1 is a novel mitotic substrate of cdk1/cyclin b1 and is phosphorylated by it at thr 739 before the onset of mitosis.
- ERK1/2 (protein family: MAPK3, MAPK1) up-regulates the activity of SP1 by phosphorylation.
  Evidence (PMID 23616010; Homo sapiens): Erk also undergoes rapid translocation into the nucleus, where it phosphorylates and activates a variety of transcription factor targets, including sp1, e2f, elk-1, and ap1.
- Gbeta (protein family: GNB5, GNB3, GNB1, GNB2, GNB4) up-regulates SP1 by phosphorylation.
  Evidence (PMID 11904305; Homo sapiens; inferred from 70% family members): Here we show that p42/p44 mapk directly phosphorylates sp1 on threonines 453 and 739 both in vitro and in vivo. sa-perk1/2 activates the transcription factor, sp1, via ser59 phosphorylation downstream of pkc_, leading to transcription of p21sdi1 and resulting in replicative senescence of hdf cells.
- MAPK1 (Mitogen-activated protein kinase 1) up-regulates SP1 by phosphorylation at Ser59 (GGQESQPsPLALLAA), Thr453 (SGPIIIRtPTVGPNG), Thr739 (SEGSGTAtPSALITT).
  Evidence (PMID 11904305; Homo sapiens): Here we show that p42/p44 mapk directly phosphorylates sp1 on threonines 453 and 739 both in vitro and in vivo. Mutation of these sites to alanines decreases by half the mapk-dependent transcriptional activity of sp1. Phosphorylated extracellular signal-regulated protein kinases 1 and 2 phosphorylate sp1 on serine 59 and regulate cellular senescence via transcription of p21sdi1/cip1/waf1.
  Evidence (PMID 19318349; Homo sapiens, fibroblast): PKCalpha, which was activated in senescent cells by ROS strongly activated Erk1/2, and the SA-pErk1/2 in turn phosphorylated Sp1 on Ser(59). Sp1-enhanced transcription of p21(Sdi1) resulted in regulation of cellular senescence in primary human diploid fibroblast cells.
- MAPK3 (Mitogen-activated protein kinase 3) up-regulates the activity of SP1 by phosphorylation at Thr453 (SGPIIIRtPTVGPNG), Thr739 (SEGSGTAtPSALITT).
  Evidence (PMID 14744793; Homo sapiens): Transcriptional activation of p21(waf1/cip1) by alkylphospholipids: role of the mitogen-activated protein kinase pathway in the transactivation of the human p21(waf1/cip1) promoter by Sp1. this activation promotes the phosphorylation of Sp1 in known mitogen-activated protein kinase residues (threonine 453 and 739), thereby leading to increased Sp1 binding and enhanced p21(waf1/cip1) transcription.
- MAPK3 (Mitogen-activated protein kinase 3) up-regulates SP1 by phosphorylation at Thr453 (SGPIIIRtPTVGPNG), Thr739 (SEGSGTAtPSALITT), Ser59 (GGQESQPsPLALLAA).
  Evidence (PMID 14744793; Homo sapiens, HaCaT cell): We showed that perifosine activates the mitogen-activated protein/extracellular signal-regulated kinase pathway, and this activation promotes the phosphorylation of sp1 in known mitogen-activated protein kinase residues (threonine 453 and 739), thereby leading to increased sp1 binding and enhanced p21(waf1/cip1) transcription.
  Evidence (PMID 14593115; Homo sapiens, muscle, smooth muscle): We showed that perifosine activates the mitogen-activated protein/extracellular signal-regulated kinase pathway, and this activation promotes the phosphorylation of sp1 in known mitogen-activated protein kinase residues (threonine 453 and 739), thereby leading to increased sp1 binding and enhanced p21(waf1/cip1) transcription.
  Evidence (PMID 11904305; Homo sapiens): Here we show that p42/p44 mapk directly phosphorylates sp1 on threonines 453 and 739 both in vitro and in vivo. sa-perk1/2 activates the transcription factor, sp1, via ser59 phosphorylation downstream of pkc_, leading to transcription of p21sdi1 and resulting in replicative senescence of hdf cells.
  Evidence (PMID 19318349; Homo sapiens): PKCalpha, which was activated in senescent cells by ROS strongly activated Erk1/2, and the SA-pErk1/2 in turn phosphorylated Sp1 on Ser(59). Sp1-enhanced transcription of p21(Sdi1) resulted in regulation of cellular senescence in primary human diploid fibroblast cells.
- MAPK8 (Mitogen-activated protein kinase 8) up-regulates SP1 by phosphorylation at Thr739 (SEGSGTAtPSALITT), Thr278 (SVSAATLtPSSQAVT).
  Evidence (PMID 19245816; Homo sapiens): In addition, for mutation of the jnk-1 phosphorylated residues of sp1, namely, sp1(t278/739a) and sp1(t278/739d), the effect of ga on sp1 stability was reversed.
- PRKCZ (Protein kinase C zeta type) up-regulates SP1 by phosphorylation at Ser641 (GKVYGKTsHLRAHLR), Thr668 (SYCGKRFtRSDELQR), Ser670 (CGKRFTRsDELQRHK), Thr681 (QRHKRTHtGEKKFAC).
  Evidence (PMID 19464346; Homo sapiens): The hdac inhibitor tsa-induced cell-specific phosphatase release from the promoter, which serves as an 'on' mechanism for sp1 phosphorylation by phosphatidylinositol 3-kinase/protein kinase czeta (pi3k/pkczeta) at ser641, leading to p107 repressor derecruitment and lhr transcriptional activation.
  Evidence (PMID 18258854; Homo sapiens, muscle, smooth muscle): Here we have used a variety of approaches to identify 3 amino acids (thr668, ser670, and thr681) in the zinc finger domain of sp1 that are modified by pkc-zeta angiotensin ii, which activates pkc-? Phosphorylation (at thr410) via the angiotensin ii type 1 receptor, stimulates sp1 phosphorylation and increases sp1 binding to the platelet-derived growth factor-d promoter.
  Evidence (PMID 16943418; Homo sapiens): The hdac inhibitor tsa-induced cell-specific phosphatase release from the promoter, which serves as an 'on' mechanism for sp1 phosphorylation by phosphatidylinositol 3-kinase/protein kinase czeta (pi3k/pkczeta) at ser641, leading to p107 repressor derecruitment and lhr transcriptional activation.
- SGK1 (Serine/threonine-protein kinase Sgk1) up-regulates the activity of SP1 by phosphorylation.
  Evidence (PMID 28358001; Homo sapiens): In fact, SGK1 activates and phosphorylates SP1 on serine 59, a regulator of nucleocytoplasmic trafficking related genes . In fact, SGK1 activates and phosphorylates SP1 on serine 59, a regulator of nucleocytoplasmic trafficking-related genes xref .
- PP1 (protein family: PPP1CC, PPP1CA, PPP1CB) down-regulates the activity of SP1 by dephosphorylation.
  Evidence (PMID 12684058; Homo sapiens): Transcription factors Sp1 and Sp3 activate alpha-ENaC2 transcription through a GC-rich element (Sp1-binding site) in the promoter. Sp1 and Sp3 are essential for alpha-ENaC2 transcription in lung epithelial cells and that dephosphorylation of the Sp transcription factors by PP1 suppresses alpha-ENaC2 expression.
- PPP1CA (Serine/threonine-protein phosphatase PP1-alpha catalytic subunit) down-regulates the activity of SP1 by dephosphorylation.
  Evidence (PMID 12684058; Homo sapiens): Transcription factors Sp1 and Sp3 activate alpha-ENaC2 transcription through a GC-rich element (Sp1-binding site) in the promoter. Sp1 and Sp3 are essential for alpha-ENaC2 transcription in lung epithelial cells and that dephosphorylation of the Sp transcription factors by PP1 suppresses alpha-ENaC2 expression.
- PTEN (Phosphatidylinositol 3,4,5-trisphosphate 3-phosphatase and dual-specificity protein phosphatase PTEN) down-regulates the activity of SP1 by dephosphorylation.
  Evidence (PMID 21603612; Homo sapiens): Moreover, PTEN downregulates p75NTR expression by decreasing DNA-binding activity of Sp1 . PTEN dephosphorylates the Sp1 transcription factor , the phosphorylation status of which directly impacts its ability to bind to some DNA promoter regions , .
- CSNK2A1 (Casein kinase II subunit alpha) down-regulates the activity of SP1 by phosphorylation at Thr579 (GDGIHDDtAGGEEGE).
  Evidence (PMID 9153193; Homo sapiens): Casein kinase II-mediated phosphorylation of the C terminus of Sp1 decreases its DNA binding activity.   Mutation of a consensus CKII site at amino acid 579, within the second zinc finger, eliminates phosphorylation of this site and the CKII-mediated inhibition of Sp1 binding.
- RNF4 (E3 ubiquitin-protein ligase RNF4) destabilizes SP1 by polyubiquitination.
  Evidence (PMID 21983342; Homo sapiens, HeLa cell): Here, we identified RNF4 as the ubiquitin E3 ligase of Sp1. From in vitro and in vivo experiments, we found that sumoylated Sp1 can recruit RNF4 as a ubiquitin E3 ligase that subjects sumoylated Sp1 to proteasomal degradation.
- miR-29b (microRNA) represses the expression of SP1 by post transcriptional regulation (indirect).
  Evidence (PMID 21730352; Mus musculus): We provide evidence that PU.1 directly controls expression of at least 4 of these miRs (miR-146a, miR-342, miR-338, and miR-155) through temporally dynamic occupation of binding sites within regulatory chromatin regions adjacent to their genomic coding loci. We conclude that PU.1 bound to open chromatin near 4 of its induced miR loci with 2 types of kinetics: (1) permanent (miR-146a, miR-342, and miR-338) and (2) transient (miR-155) during myeloid differentiation.
- miR-335-5p (microRNA) destabilizes SP1 by post transcriptional regulation.
  Evidence (PMID 35931409; Homo sapiens, HEK-293T cell): We identified SP1 as a miR-335-5p target gene by using the dual-luciferase reporter assay.
- MYOD1 (Myoblast determination protein 1) represses the expression of SP1 by transcriptional regulation.
  Evidence (PMID 9148896; Mus musculus): These data suggest a regulatory model in which MyoD activation during myogenesis causes the down-regulation of Sp1, which contributes to the repression of GLUT1 gene transcription and, therefore, leads to the reduction in GLUT1 expression and glucose transport.
- RNF4 (E3 ubiquitin-protein ligase RNF4) down-regulates the quantity of SP1 by ubiquitination.
  Evidence (PMID 21983342; Homo sapiens): 5, our data also indicate that Sp1 can be ubiquitinated by the ubiquitin E3 ligase RNF4. These data suggest that RNF4 decreases Sp1 levels by increasing its degradation via a ubiquitin dependent proteasome pathway.We performed an in vitro ubiquitination assay to further characterize RNF4 as a ubiquitin E3 ligase of Sp1.
- ATM (Serine-protein kinase ATM) acts, with unknown effect, on SP1 by phosphorylation at Ser101 (DLTATQLsQGANGWQ).
  Evidence (PMID 18619531; Homo sapiens): Thus, phosphorylation of ser-101 on sp1 is a general response to dna damage, dependent on both atm and atr.